Reaction: 5-guanidino-2-oxopentanoate + H(+) = CO2 + 4-guanidinobutanal
Mass and charge balanced.
Compounds:
- 5-guanidino-2-oxopentanoate (MNXM1037; chebi:58489), C6H11N3O3, charge 0, SMILES NC(=[NH2+])NCCCC(=O)C(=O)[O-]
- H(+) (MNXM1; mnx:PROTON), H, charge 1, SMILES [H+]
- CO2 (MNXM13; chebi:16526), CO2, charge 0, SMILES O=C=O
- 4-guanidinobutanal (MNXM1895; chebi:57854), C5H12N3O, charge 1, SMILES NC(=[NH2+])NCCCC=O

The same reaction in each source database:
- BiGG: CO2 CO2 + 4-Guanidinobutanal = H+ + 2-Oxoarginine
- KEGG: 5-Guanidino-2-oxopentanoate <=> 4-Guanidinobutanal + CO2
- MetaCyc: 5-guanidino-2-oxopentanoate + H+ => 4-guanidinobutyraldehyde + CO2
- Rhea: 5-guanidino-2-oxopentanoate + H(+) = 4-guanidinobutanal + CO2
- ModelSEED: H+ + 2-Oxo-5-guanidinopentanoate = CO2 + 4-Guanidinobutanal
- ModelSEED: CO2 + 4-Guanidinobutanal = H+ + 2-Oxoarginine

Names: Oxoarginine decarboxylase; 2-oxo-5-guanidinopentanoate carboxy-lyase; 2-oxo-5-Guanidinopentanoate carboxy-lyase; 5-guanidino-2-oxo-pentanoate carboxy-lyase (4-guanidinobutanal-forming); 5-guanidino-2-oxopentanoate decarboxylase; R03178; alpha-ketoarginine decarboxylase; OARGDC
EC numbers: 4.1.1.-; 4.1.1.75 (5-guanidino-2-oxopentanoate decarboxylase)
Source identifiers: BiGG OARGDC, KEGG R03178, MetaCyc 4.1.1.75-RXN, Rhea 11340, ModelSEED rxn02274, ModelSEED rxn02817
MetaNetX MNXR102132
